Organism: Rhizobiales
Source: RegPrecise 3
Regulator type: Transcription factor
Genomes: Mesorhizobium loti MAFF303099 (7 genes); Rhizobium sp. NGR234 (15 genes); Agrobacterium tumefaciens str. C58 (Cereon) (9 genes); Rhizobium leguminosarum bv. viciae 3841 (14 genes); Sinorhizobium meliloti 1021 (14 genes); Rhizobium etli CFN 42 (11 genes)
Most common sites: ATTGTCATGATATTAT, TCAAAATCAGCTCAAT, ATTGAGCTGATTTTGA, ATTGAACTGATTTTCA, TGAAAATCAGTTCAAT, ATTGCACTGATTTCGA

Regulated gene orthologs, most conserved first:
- EutR (Transcriptional regulator of GntR family with aminotransferase-like domain): 6 of 6 genomes (mlr7131, NGR_b23330, Atu4760, pRL120046, SMb20426, RHE_PF00188)
- ehuA (ectoine/hydroxyectoine ABC transporter, ATP-binding protein): 6 of 6 genomes (mlr7132, NGR_b23320, Atu4752, pRL120047, SMb20427, RHE_PF00187)
- ehuB (ectoine/hydroxyectoine ABC transporter, solute-binding protein): 6 of 6 genomes (mlr7133, NGR_b23310, Atu4755, pRL120048, SMb20428, RHE_PF00186)
- doeX (Transcriptional regulator, AsnC family): 5 of 6 genomes (mll7129, NGR_b23340, pRL120045, SMb20425, RHE_PF00189)
- eutB (ectoine utilization protein, threonine dehydratase (EC 4.3.1.19)): 5 of 6 genomes (NGR_a01490, Atu4759, pRL120052, SMb20432, RHE_PF00182)
- eutC (ectoine utilization protein EutC): 5 of 6 genomes (NGR_a01480, Atu4758, pRL120053, SMb20433, RHE_PF00181)
- eutD (ectoine utilization protein EutD, dipeptidase): 5 of 6 genomes (NGR_a01470, Atu4757, pRL120054, SMb20434, RHE_PF00180)
- ehuC (ectoine/hydroxyectoine ABC transporter, permease protein EhuC): 5 of 6 genomes (NGR_b23300, Atu4754, pRL120049, SMb20429, RHE_PF00185)
- ehuD (ectoine/hydroxyectoine ABC transporter, permease protein EhuD): 5 of 6 genomes (NGR_b23290, Atu4753, pRL120050, SMb20430, RHE_PF00184)
- eutE (ectoine utilization protein EutE, deacylase): 5 of 6 genomes (NGR_b23240, Atu4756, pRL120055, SMb20435, RHE_PF00179)
- eutA (ectoine utilization protein, pyridoxal-5'-phosphate-dependent decarboxylase/isomerase): 4 of 6 genomes (NGR_b23280, pRL120051, SMb20431, RHE_PF00183)
- doeC (Succinate-semialdehyde dehydrogenase [NADP+] (EC 1.2.1.16)): 3 of 6 genomes (mll7128, pRL120044, SMb20424)
- doeD (Gamma-aminobutyrate:alpha-ketoglutarate aminotransferase (EC 2.6.1.19)): 3 of 6 genomes (mll7127, pRL120043, SMb20423)
- COG604 (Qor) (Quinone oxidoreductase (EC 1.6.5.5)/alcohol dehydrogenase): 3 of 6 genomes (mll7125, pRL120042, SMb20422)

Regulog: EutR - Rhizobiales
Biological process: Ectoine utilization
Regulator family: GntR/MocR
